The Fattening fasting cycle: potential role of uric acid
Lessons from comparative physiology: could uric acid represent a physiologic alarm signal gone awry in western society?. Richard J. Johnson, et al. J Comp Physiol B. ;179(1):67-76. PMC2684327, F2

The Fattening fasting cycle: potential role of uric acid. During the preparation before a fast, an animal will ingest foods that will increase total body fat stores. We propose fructose is especially desirable due to its specific ability to increase serum lipids, hepatic fat stores, and serum uric acid. Vitamin C may have negative effects on this pathway (shown by dashed lines). Once fasting, the fat is preferentially broken down as an energy source, but once depleted there is the breakdown of protein with the release of uric acid and cortisol that stimulate a foraging response for food with additional survival benefits including effects on blood pressure and insulin resistance. In the event that foraging is not successful, wasting occurs with hypotension and death. In contrast, excessive stimulation of uric acid (primarily by diet) or of cortisol (primarily by endocrine overproduction) may lead to a condition resembling the metabolic syndrome with obesity, hypertension, dyslipidemia and insulin resistance
